Curated chemical-gene interactions, Comparative Toxicogenomics Database
Organism: organism not stated

Effects on cell and tissue processes:
- the compound inhibits the reaction [IL2 protein results in increased cell population proliferation], in T-Lymphocytes, Cell Line (PMID 25655587)
- [[oxovanadium IV binds to the compound] which binds to Nitric Oxide] which results in increased detoxification of nitrogen compound (PMID 19912066)
- [[oxovanadium IV binds to the compound] which binds to Superoxides] which results in increased removal of superoxide radicals (PMID 19912066)

Compound: Hydrazines (MeSH D006834)
